Curated chemical-gene interactions, Comparative Toxicogenomics Database
Organism: Rattus norvegicus

The compound results in increased expression of protein:
- Atp5f1b, Cox4i1, Nrf1, Slc2a4, Uqcrc2 (PMID 28483572)

The compound results in decreased expression of protein:
- Atp2a2, Mfn2, Ndufa9, Ppargc1a (PMID 28483572)

Interactions in context:
- the compound inhibits the reaction [Alloxan results in decreased expression of ATP2A1 protein] (PMID 28483572)
- the compound inhibits the reaction [the compound results in decreased expression of ATP2A2 protein] (PMID 28483572)
- the compound inhibits the reaction [Alloxan results in decreased expression of COX4I1 protein] (PMID 28483572)
- the compound inhibits the reaction [Carrageenan results in increased expression of ICAM1 protein] (PMID 11181422)
- the compound inhibits the reaction [Carrageenan results in increased expression of IL1B protein] (PMID 11181422)
- the compound inhibits the reaction [Carrageenan results in increased expression of IL6 protein] (PMID 11181422)
- the compound inhibits the reaction [Alloxan results in decreased expression of MFN2 protein] (PMID 28483572)
- the compound inhibits the reaction [Alloxan results in decreased expression of NDUFA9 protein] (PMID 28483572)
- Alloxan affects the reaction [the compound results in increased expression of NRF1 protein] (PMID 28483572)
- the compound inhibits the reaction [Alloxan results in decreased expression of PPARGC1A protein] (PMID 28483572)
- the compound inhibits the reaction [Alloxan results in decreased expression of SDHA protein] (PMID 28483572)
- the compound inhibits the reaction [Carrageenan results in increased expression of SELP protein] (PMID 11181422)
- the compound inhibits the reaction [Alloxan results in decreased expression of SLC2A4 protein] (PMID 28483572)
- the compound inhibits the reaction [Carrageenan results in increased expression of TNF protein] (PMID 11181422)
- the compound promotes the reaction [Alloxan results in increased expression of UQCRC2 protein] (PMID 28483572)

Compound: imisopasem manganese (MeSH C121876)
